Triacylglycerol biosynthesis in an organism that the file does not name (part 2 of 2)
Subsystem of OptFlux repository model iLB1027, a genome-scale metabolic model of an organism that the file does not name. It holds 112 reactions and 6 genes.
The model file names no subsystems; reactions are grouped by the subsystem or pathway that their identifiers have in BiGG, VMH, KEGG or MetaCyc, so a group may be only a fragment of its pathway.

reaction | equation | compartment | EC | gene rule | PMID
Phospholipid: diacylglycerol acyltransferase (22:6(4Z,7Z,10Z,13Z,16Z,19Z)/20:5(5Z,8Z,11Z,14Z,17Z)/22:6(4Z,7Z,10Z,13Z,16Z,19Z)) | 1,2-Diacyl-sn-glycerol(22:6(4Z,7Z,10Z,13Z,16Z,19Z)/20:5(5Z,8Z,11Z,14Z,17Z)) + Phosphatidylcholine(20:5(5Z,8Z,11Z,14Z,17Z)/22:6(4Z,7Z,10Z,13Z,16Z,19Z)) -> 1-20:5(5Z,8Z,11Z,14Z,17Z)-2-lysophosphatidylcholine + Triacylglycerol (22:6(4Z,7Z,10Z,13Z,16Z,19Z)/20:5(5Z,8Z,11Z,14Z,17Z)/22:6(4Z,7Z,10Z,13Z,16Z,19Z)) | cytoplasm | - | G_303064 | -
Acyl-CoA: diacylglycerol acyltransferase (16:1(9Z)/20:5(5Z,8Z,11Z,14Z,17Z)/20:5(5Z,8Z,11Z,14Z,17Z)) | 1,2-Diacyl-sn-glycerol(16:1(9Z)/20:5(5Z,8Z,11Z,14Z,17Z)) + (5Z,8Z,11Z,14Z,17Z)-eicosapentaenoyl-CoA -> Triacylglycerol (16:1(9Z)/20:5(5Z,8Z,11Z,14Z,17Z)/20:5(5Z,8Z,11Z,14Z,17Z)) + CoA | cytoplasm | - | ((G_311361 or G_301003) or G_309221) or G_310980 | -
Phospholipid: diacylglycerol acyltransferase (16:1(9Z)/16:0/18:2(9Z,12Z)) | 1,2-Diacyl-sn-glycerol(16:1(9Z)/16:0) + Phosphatidylcholine(18:2(9Z,12Z)/18:2(9Z,12Z)) -> Triacylglycerol (16:1(9Z)/16:0/18:2(9Z,12Z)) + 1-18:2(9Z,12Z)-2-lysophosphatidylcholine | cytoplasm | - | G_303064 | -
Acyl-COA: diacylglycerol acyltransferase (20:5(5Z,8Z,11Z,14Z,17Z)/20:5(5Z,8Z,11Z,14Z,17Z)/16:4(6Z,9Z,12Z,15Z)) | 1,2-Diacyl-sn-glycerol(20:5(5Z,8Z,11Z,14Z,17Z)/20:5(5Z,8Z,11Z,14Z,17Z)) + (6Z,9Z,12Z,15Z)-hexadecatetraenoyl-CoA (C16:4) -> Triacylglycerol (20:5(5Z,8Z,11Z,14Z,17Z)/20:5(5Z,8Z,11Z,14Z,17Z)/16:4(6Z,9Z,12Z,15Z)) + CoA | cytoplasm | - | G_311361 | -
Acyl-CoA: diacylglycerol acyltransferase (18:1(9Z)/16:1(9Z)/18:1(9Z)) | 1,2-Diacyl-sn-glycerol(18:1(9Z)/16:1(9Z)) + (9Z)-octadecenoyl-CoA -> Triacylglycerol (18:1(9Z)/16:1(9Z)/18:1(9Z)) + CoA | cytoplasm | - | ((G_311361 or G_301003) or G_309221) or G_310980 | -
Phospholipid: diacylglycerol acyltransferase (16:1(9Z)/20:5(5Z,8Z,11Z,14Z,17Z)/18:1(9Z)) | 1,2-Diacyl-sn-glycerol(16:1(9Z)/20:5(5Z,8Z,11Z,14Z,17Z)) + Phosphatidylcholine(16:1(9Z)/18:1(9Z)) -> Triacylglycerol (16:1(9Z)/20:5(5Z,8Z,11Z,14Z,17Z)/18:1(9Z)) + 1-16:1(9Z)-2-lysophosphatidylcholine | cytoplasm | - | G_303064 | -
Acyl-CoA: diacylglycerol acyltransferase (16:1(9Z)/16:0/16:0) | 1,2-Diacyl-sn-glycerol(16:1(9Z)/16:0) + Palmitoyl-CoA (C16:0) -> Triacylglycerol (16:1(9Z)/16:0/16:0) + CoA | cytoplasm | - | ((G_311361 or G_301003) or G_309221) or G_310980 | -
Acyl-CoA: diacylglycerol acyltransferase (20:5(5Z,8Z,11Z,14Z,17Z)/20:5(5Z,8Z,11Z,14Z,17Z)/18:2(9Z,12Z)) | 1,2-Diacyl-sn-glycerol(20:5(5Z,8Z,11Z,14Z,17Z)/20:5(5Z,8Z,11Z,14Z,17Z)) + (9Z,12Z)-octadecadienoyl-CoA -> Triacylglycerol (20:5(5Z,8Z,11Z,14Z,17Z)/20:5(5Z,8Z,11Z,14Z,17Z)/18:2(9Z,12Z)) + CoA | cytoplasm | - | ((G_311361 or G_301003) or G_309221) or G_310980 | -
Phospholipid: diacylglycerol acyltransferase (16:1(9Z)/20:5(5Z,8Z,11Z,14Z,17Z)/20:4(5Z,8Z,11Z,14Z)) | 1,2-Diacyl-sn-glycerol(16:1(9Z)/20:5(5Z,8Z,11Z,14Z,17Z)) + Phosphatidylcholine(16:1(9Z)/20:4(5Z,8Z,11Z,14Z)) -> Triacylglycerol (16:1(9Z)/20:5(5Z,8Z,11Z,14Z,17Z)/20:4(5Z,8Z,11Z,14Z)) + 1-16:1(9Z)-2-lysophosphatidylcholine | cytoplasm | - | G_303064 | -
Acyl-CoA: diacylglycerol acyltransferase (18:1(9Z)/16:1(9Z)/16:1(9Z)) | 1,2-Diacyl-sn-glycerol(18:1(9Z)/16:1(9Z)) + (9Z)-hexadecenoyl-CoA -> Triacylglycerol (18:1(9Z)/16:1(9Z)/16:1(9Z)) + CoA | cytoplasm | - | ((G_311361 or G_301003) or G_309221) or G_310980 | -
Phospholipid: diacylglycerol acyltransferase (18:1(9Z)/20:5(5Z,8Z,11Z,14Z,17Z)/22:6(4Z,7Z,10Z,13Z,16Z,19Z)) | 1,2-Diacyl-sn-glycerol(18:1(9Z)/20:5(5Z,8Z,11Z,14Z,17Z)) + Phosphatidylcholine(16:1(9Z)/22:6(4Z,7Z,10Z,13Z,16Z,19Z)) -> Triacylglycerol (18:1(9Z)/20:5(5Z,8Z,11Z,14Z,17Z)/22:6(4Z,7Z,10Z,13Z,16Z,19Z)) + 1-16:1(9Z)-2-lysophosphatidylcholine | cytoplasm | - | G_303064 | -
Phospholipid: diacylglycerol acyltransferase (16:1(9Z)/16:0/20:5(5Z,8Z,11Z,14Z,17Z)) | Phosphatidylcholine(20:5(5Z,8Z,11Z,14Z,17Z)/20:5(5Z,8Z,11Z,14Z,17Z)) + 1,2-Diacyl-sn-glycerol(16:1(9Z)/16:0) -> 1-20:5(5Z,8Z,11Z,14Z,17Z)-2-lysophosphatidylcholine + Triacylglycerol (16:1(9Z)/16:0/20:5(5Z,8Z,11Z,14Z,17Z)) | cytoplasm | - | G_303064 | -
Phospholipid: diacylglycerol acyltransferase (16:1(9Z)/20:5(5Z,8Z,11Z,14Z,17Z)/18:2(9Z,12Z)) | 1,2-Diacyl-sn-glycerol(16:1(9Z)/20:5(5Z,8Z,11Z,14Z,17Z)) + Phosphatidylcholine(18:2(9Z,12Z)/18:2(9Z,12Z)) -> 1-18:2(9Z,12Z)-2-lysophosphatidylcholine + Triacylglycerol (16:1(9Z)/20:5(5Z,8Z,11Z,14Z,17Z)/18:2(9Z,12Z)) | cytoplasm | - | G_303064 | -
Acyl-CoA: diacylglycerol acyltransferase (16:1(9Z)/20:5(5Z,8Z,11Z,14Z,17Z)/16:0) | 1,2-Diacyl-sn-glycerol(16:1(9Z)/20:5(5Z,8Z,11Z,14Z,17Z)) + Palmitoyl-CoA (C16:0) -> Triacylglycerol (16:1(9Z)/20:5(5Z,8Z,11Z,14Z,17Z)/16:0) + CoA | cytoplasm | - | ((G_311361 or G_301003) or G_309221) or G_310980 | -
Phospholipid: diacylglycerol acyltransferase (16:1(9Z)/16:1(9Z)/18:2(9Z,12Z)) | Phosphatidylcholine(18:2(9Z,12Z)/18:2(9Z,12Z)) + 1,2-Diacyl-sn-glycerol(16:1(9Z)/16:1(9Z)) -> Triacylglycerol (16:1(9Z)/16:1(9Z)/18:2(9Z,12Z)) + 1-18:2(9Z,12Z)-2-lysophosphatidylcholine | cytoplasm | - | G_303064 | -
Acyl-CoA: diacylglycerol acyltransferase (20:5(5Z,8Z,11Z,14Z,17Z)/20:5(5Z,8Z,11Z,14Z,17Z)/22:6(4Z,7Z,10Z,13Z,16Z,19Z)) | 1,2-Diacyl-sn-glycerol(20:5(5Z,8Z,11Z,14Z,17Z)/20:5(5Z,8Z,11Z,14Z,17Z)) + (4Z,7Z,10Z,13Z,16Z,19Z)-docosahexaenoyl-CoA -> Triacylglycerol (20:5(5Z,8Z,11Z,14Z,17Z)/20:5(5Z,8Z,11Z,14Z,17Z)/22:6(4Z,7Z,10Z,13Z,16Z,19Z)) + CoA | cytoplasm | - | ((G_311361 or G_301003) or G_309221) or G_310980 | -
Acyl-COA: diacylglycerol acyltransferase (16:1(9Z)/20:5(5Z,8Z,11Z,14Z,17Z)/16:3(6Z,9Z,12Z)) | 1,2-Diacyl-sn-glycerol(16:1(9Z)/20:5(5Z,8Z,11Z,14Z,17Z)) + (6Z,9Z,12Z)-hexadecatrienoyl-CoA (C16:3) -> Triacylglycerol (16:1(9Z)/20:5(5Z,8Z,11Z,14Z,17Z)/16:3(6Z,9Z,12Z)) + CoA | cytoplasm | - | G_311361 | -
Acyl-ACP: diacylglycerol acyltransferase (16:1(9Z)/16:0/18:1(9Z)) | (9Z)-octadecenoyl-[acyl-carrier-protein] + 1,2-Diacyl-sn-glycerol(16:1(9Z)/16:0) -> Triacylglycerol (16:1(9Z)/16:0/18:1(9Z)) + Acyl-carrier protein | chloroplast | - | G_305413 | -
Phospholipid: diacylglycerol acyltransferase (16:1(9Z)/20:4(5Z,8Z,11Z,14Z)/16:0) | Phosphatidylcholine(20:5(5Z,8Z,11Z,14Z,17Z)/16:0) + 1,2-Diacyl-sn-glycerol(16:1(9Z)/20:4(5Z,8Z,11Z,14Z)) -> 1-20:5(5Z,8Z,11Z,14Z,17Z)-2-lysophosphatidylcholine + Triacylglycerol (16:1(9Z)/20:4(5Z,8Z,11Z,14Z)/16:0) | cytoplasm | - | G_303064 | -
Acyl-CoA: diacylglycerol acyltransferase (22:6(4Z,7Z,10Z,13Z,16Z,19Z)/20:5(5Z,8Z,11Z,14Z,17Z)/20:4(5Z,8Z,11Z,14Z)) | 1,2-Diacyl-sn-glycerol(22:6(4Z,7Z,10Z,13Z,16Z,19Z)/20:5(5Z,8Z,11Z,14Z,17Z)) + (5Z,8Z,11Z,14Z)-eicosatetraenoyl-CoA -> Triacylglycerol (22:6(4Z,7Z,10Z,13Z,16Z,19Z)/20:5(5Z,8Z,11Z,14Z,17Z)/20:4(5Z,8Z,11Z,14Z)) + CoA | cytoplasm | - | ((G_311361 or G_301003) or G_309221) or G_310980 | -
Phospholipid: diacylglycerol acyltransferase (16:1(9Z)/20:5(5Z,8Z,11Z,14Z,17Z)/16:1(9Z)) | 1,2-Diacyl-sn-glycerol(16:1(9Z)/20:5(5Z,8Z,11Z,14Z,17Z)) + Phosphatidylcholine(20:5(5Z,8Z,11Z,14Z,17Z)/16:1(9Z)) -> Triacylglycerol (16:1(9Z)/20:5(5Z,8Z,11Z,14Z,17Z)/16:1(9Z)) + 1-20:5(5Z,8Z,11Z,14Z,17Z)-2-lysophosphatidylcholine | cytoplasm | - | G_303064 | -
Phospholipid: diacylglycerol acyltransferase (16:1(9Z)/16:1(9Z)/16:1(9Z)) | Phosphatidylcholine(16:1(9Z)/16:1(9Z)) + 1,2-Diacyl-sn-glycerol(16:1(9Z)/16:1(9Z)) -> Triacylglycerol (16:1(9Z)/16:1(9Z)/16:1(9Z)) + 1-16:1(9Z)-2-lysophosphatidylcholine | cytoplasm | - | G_303064 | -
Phospholipid: diacylglycerol acyltransferase (20:5(5Z,8Z,11Z,14Z,17Z)/20:5(5Z,8Z,11Z,14Z,17Z)/20:5(5Z,8Z,11Z,14Z,17Z)) | Phosphatidylcholine(20:5(5Z,8Z,11Z,14Z,17Z)/20:5(5Z,8Z,11Z,14Z,17Z)) + 1,2-Diacyl-sn-glycerol(20:5(5Z,8Z,11Z,14Z,17Z)/20:5(5Z,8Z,11Z,14Z,17Z)) -> 1-20:5(5Z,8Z,11Z,14Z,17Z)-2-lysophosphatidylcholine + Triacylglycerol (20:5(5Z,8Z,11Z,14Z,17Z)/20:5(5Z,8Z,11Z,14Z,17Z)/20:5(5Z,8Z,11Z,14Z,17Z)) | cytoplasm | - | G_303064 | -
Acyl-ACP: diacylglycerol acyltransferase (16:1(9Z)/16:1(9Z)/16:0) | Palmitoy-[acyl-carrier protein] (C16:0) + 1,2-Diacyl-sn-glycerol(16:1(9Z)/16:1(9Z)) -> Triacylglycerol (16:1(9Z)/16:1(9Z)/16:0) + Acyl-carrier protein | chloroplast | - | G_305413 | -
Phospholipid: diacylglycerol acyltransferase (18:1(9Z)/16:1(9Z)/18:1(9Z)) | 1,2-Diacyl-sn-glycerol(18:1(9Z)/16:1(9Z)) + Phosphatidylcholine(16:1(9Z)/18:1(9Z)) -> Triacylglycerol (18:1(9Z)/16:1(9Z)/18:1(9Z)) + 1-16:1(9Z)-2-lysophosphatidylcholine | cytoplasm | - | G_303064 | -
Phospholipid: diacylglycerol acyltransferase (16:1(9Z)/20:5(5Z,8Z,11Z,14Z,17Z)/22:6(4Z,7Z,10Z,13Z,16Z,19Z)) | 1,2-Diacyl-sn-glycerol(16:1(9Z)/20:5(5Z,8Z,11Z,14Z,17Z)) + Phosphatidylcholine(16:1(9Z)/22:6(4Z,7Z,10Z,13Z,16Z,19Z)) -> Triacylglycerol (16:1(9Z)/20:5(5Z,8Z,11Z,14Z,17Z)/22:6(4Z,7Z,10Z,13Z,16Z,19Z)) + 1-16:1(9Z)-2-lysophosphatidylcholine | cytoplasm | - | G_303064 | -
Phospholipid: diacylglycerol acyltransferase (16:1(9Z)/20:5(5Z,8Z,11Z,14Z,17Z)/16:0) | 1,2-Diacyl-sn-glycerol(16:1(9Z)/20:5(5Z,8Z,11Z,14Z,17Z)) + Phosphatidylcholine(20:5(5Z,8Z,11Z,14Z,17Z)/16:0) -> 1-20:5(5Z,8Z,11Z,14Z,17Z)-2-lysophosphatidylcholine + Triacylglycerol (16:1(9Z)/20:5(5Z,8Z,11Z,14Z,17Z)/16:0) | cytoplasm | - | G_303064 | -
Acyl-CoA: diacylglycerol acyltransferase (16:1(9Z)/16:1(9Z)/18:3(6Z,9Z,12Z)) | (6Z,9Z,12Z)-octadecatrienoyl-CoA + 1,2-Diacyl-sn-glycerol(16:1(9Z)/16:1(9Z)) -> Triacylglycerol (16:1(9Z)/16:1(9Z)/18:3(6Z,9Z,12Z)) + CoA | cytoplasm | - | ((G_311361 or G_301003) or G_309221) or G_310980 | -
Acyl-CoA: diacylglycerol acyltransferase (20:5(5Z,8Z,11Z,14Z,17Z)/20:5(5Z,8Z,11Z,14Z,17Z)/18:3(6Z,9Z,12Z)) | 1,2-Diacyl-sn-glycerol(20:5(5Z,8Z,11Z,14Z,17Z)/20:5(5Z,8Z,11Z,14Z,17Z)) + (6Z,9Z,12Z)-octadecatrienoyl-CoA -> Triacylglycerol (20:5(5Z,8Z,11Z,14Z,17Z)/20:5(5Z,8Z,11Z,14Z,17Z)/18:3(6Z,9Z,12Z)) + CoA | cytoplasm | - | ((G_311361 or G_301003) or G_309221) or G_310980 | -
Acyl-ACP: diacylglycerol acyltransferase (16:1(9Z)/16:1(9Z)/18:1(9Z)) | 1,2-Diacyl-sn-glycerol(16:1(9Z)/16:1(9Z)) + (9Z)-octadecenoyl-[acyl-carrier-protein] -> Triacylglycerol (16:1(9Z)/16:1(9Z)/18:1(9Z)) + Acyl-carrier protein | chloroplast | - | G_305413 | -
Acyl-CoA: diacylglycerol acyltransferase (16:1(9Z)/20:5(5Z,8Z,11Z,14Z,17Z)/18:2(9Z,12Z)) | 1,2-Diacyl-sn-glycerol(16:1(9Z)/20:5(5Z,8Z,11Z,14Z,17Z)) + (9Z,12Z)-octadecadienoyl-CoA -> Triacylglycerol (16:1(9Z)/20:5(5Z,8Z,11Z,14Z,17Z)/18:2(9Z,12Z)) + CoA | cytoplasm | - | ((G_311361 or G_301003) or G_309221) or G_310980 | -
Phospholipid: diacylglycerol acyltransferase (22:6(4Z,7Z,10Z,13Z,16Z,19Z)/20:5(5Z,8Z,11Z,14Z,17Z)/20:4(5Z,8Z,11Z,14Z)) | Phosphatidylcholine(16:1(9Z)/20:4(5Z,8Z,11Z,14Z)) + 1,2-Diacyl-sn-glycerol(22:6(4Z,7Z,10Z,13Z,16Z,19Z)/20:5(5Z,8Z,11Z,14Z,17Z)) -> Triacylglycerol (22:6(4Z,7Z,10Z,13Z,16Z,19Z)/20:5(5Z,8Z,11Z,14Z,17Z)/20:4(5Z,8Z,11Z,14Z)) + 1-16:1(9Z)-2-lysophosphatidylcholine | cytoplasm | - | G_303064 | -
Phospholipid: diacylglycerol acyltransferase (20:5(5Z,8Z,11Z,14Z,17Z)/20:5(5Z,8Z,11Z,14Z,17Z)/16:0) | Phosphatidylcholine(20:5(5Z,8Z,11Z,14Z,17Z)/16:0) + 1,2-Diacyl-sn-glycerol(20:5(5Z,8Z,11Z,14Z,17Z)/20:5(5Z,8Z,11Z,14Z,17Z)) -> 1-20:5(5Z,8Z,11Z,14Z,17Z)-2-lysophosphatidylcholine + Triacylglycerol (20:5(5Z,8Z,11Z,14Z,17Z)/20:5(5Z,8Z,11Z,14Z,17Z)/16:0) | cytoplasm | - | G_303064 | -
Phospholipid: diacylglycerol acyltransferase (16:1(9Z)/16:1(9Z)/16:1(9Z)) | Phosphatidylcholine(20:5(5Z,8Z,11Z,14Z,17Z)/16:1(9Z)) + 1,2-Diacyl-sn-glycerol(16:1(9Z)/16:1(9Z)) -> 1-20:5(5Z,8Z,11Z,14Z,17Z)-2-lysophosphatidylcholine + Triacylglycerol (16:1(9Z)/16:1(9Z)/16:1(9Z)) | cytoplasm | - | G_303064 | -
Phospholipid: diacylglycerol acyltransferase (22:6(4Z,7Z,10Z,13Z,16Z,19Z)/20:5(5Z,8Z,11Z,14Z,17Z)/20:4(5Z,8Z,11Z,14Z)) | Phosphatidylcholine(20:5(5Z,8Z,11Z,14Z,17Z)/20:4(5Z,8Z,11Z,14Z)) + 1,2-Diacyl-sn-glycerol(22:6(4Z,7Z,10Z,13Z,16Z,19Z)/20:5(5Z,8Z,11Z,14Z,17Z)) -> 1-20:5(5Z,8Z,11Z,14Z,17Z)-2-lysophosphatidylcholine + Triacylglycerol (22:6(4Z,7Z,10Z,13Z,16Z,19Z)/20:5(5Z,8Z,11Z,14Z,17Z)/20:4(5Z,8Z,11Z,14Z)) | cytoplasm | - | G_303064 | -
Acyl-CoA: diacylglycerol acyltransferase (18:1(9Z)/20:5(5Z,8Z,11Z,14Z,17Z)/22:6(4Z,7Z,10Z,13Z,16Z,19Z)) | 1,2-Diacyl-sn-glycerol(18:1(9Z)/20:5(5Z,8Z,11Z,14Z,17Z)) + (4Z,7Z,10Z,13Z,16Z,19Z)-docosahexaenoyl-CoA -> CoA + Triacylglycerol (18:1(9Z)/20:5(5Z,8Z,11Z,14Z,17Z)/22:6(4Z,7Z,10Z,13Z,16Z,19Z)) | cytoplasm | - | ((G_311361 or G_301003) or G_309221) or G_310980 | -
Acyl-COA: diacylglycerol acyltransferase (16:1(9Z)/20:5(5Z,8Z,11Z,14Z,17Z)/16:4(6Z,9Z,12Z,15Z)) | 1,2-Diacyl-sn-glycerol(16:1(9Z)/20:5(5Z,8Z,11Z,14Z,17Z)) + (6Z,9Z,12Z,15Z)-hexadecatetraenoyl-CoA (C16:4) -> Triacylglycerol (16:1(9Z)/20:5(5Z,8Z,11Z,14Z,17Z)/16:4(6Z,9Z,12Z,15Z)) + CoA | cytoplasm | - | G_311361 | -
Acyl-CoA: diacylglycerol acyltransferase (16:1(9Z)/16:1(9Z)/16:1(9Z)) | (9Z)-hexadecenoyl-CoA + 1,2-Diacyl-sn-glycerol(16:1(9Z)/16:1(9Z)) -> CoA + Triacylglycerol (16:1(9Z)/16:1(9Z)/16:1(9Z)) | cytoplasm | - | ((G_311361 or G_301003) or G_309221) or G_310980 | -
Phospholipid: diacylglycerol acyltransferase (20:5(5Z,8Z,11Z,14Z,17Z)/20:5(5Z,8Z,11Z,14Z,17Z)/18:2(9Z,12Z)) | 1,2-Diacyl-sn-glycerol(20:5(5Z,8Z,11Z,14Z,17Z)/20:5(5Z,8Z,11Z,14Z,17Z)) + Phosphatidylcholine(18:2(9Z,12Z)/18:2(9Z,12Z)) -> Triacylglycerol (20:5(5Z,8Z,11Z,14Z,17Z)/20:5(5Z,8Z,11Z,14Z,17Z)/18:2(9Z,12Z)) + 1-18:2(9Z,12Z)-2-lysophosphatidylcholine | cytoplasm | - | G_303064 | -
Phospholipid: diacylglycerol acyltransferase (16:1(9Z)/16:0/16:0) | 1,2-Diacyl-sn-glycerol(16:1(9Z)/16:0) + Phosphatidylcholine(16:1(9Z)/16:0) -> Triacylglycerol (16:1(9Z)/16:0/16:0) + 1-16:1(9Z)-2-lysophosphatidylcholine | cytoplasm | - | G_303064 | -
Acyl-CoA: diacylglycerol acyltransferase (18:1(9Z)/20:5(5Z,8Z,11Z,14Z,17Z)/20:5(5Z,8Z,11Z,14Z,17Z)) | 1,2-Diacyl-sn-glycerol(18:1(9Z)/20:5(5Z,8Z,11Z,14Z,17Z)) + (5Z,8Z,11Z,14Z,17Z)-eicosapentaenoyl-CoA -> Triacylglycerol (18:1(9Z)/20:5(5Z,8Z,11Z,14Z,17Z)/20:5(5Z,8Z,11Z,14Z,17Z)) + CoA | cytoplasm | - | ((G_311361 or G_301003) or G_309221) or G_310980 | -
Acyl-CoA: diacylglycerol acyltransferase (20:5(5Z,8Z,11Z,14Z,17Z)/20:5(5Z,8Z,11Z,14Z,17Z)/16:0) | Palmitoyl-CoA (C16:0) + 1,2-Diacyl-sn-glycerol(20:5(5Z,8Z,11Z,14Z,17Z)/20:5(5Z,8Z,11Z,14Z,17Z)) -> CoA + Triacylglycerol (20:5(5Z,8Z,11Z,14Z,17Z)/20:5(5Z,8Z,11Z,14Z,17Z)/16:0) | cytoplasm | - | ((G_311361 or G_301003) or G_309221) or G_310980 | -
Phospholipid: diacylglycerol acyltransferase (22:6(4Z,7Z,10Z,13Z,16Z,19Z)/20:5(5Z,8Z,11Z,14Z,17Z)/22:6(4Z,7Z,10Z,13Z,16Z,19Z)) | 1,2-Diacyl-sn-glycerol(22:6(4Z,7Z,10Z,13Z,16Z,19Z)/20:5(5Z,8Z,11Z,14Z,17Z)) + Phosphatidylcholine(16:1(9Z)/22:6(4Z,7Z,10Z,13Z,16Z,19Z)) -> Triacylglycerol (22:6(4Z,7Z,10Z,13Z,16Z,19Z)/20:5(5Z,8Z,11Z,14Z,17Z)/22:6(4Z,7Z,10Z,13Z,16Z,19Z)) + 1-16:1(9Z)-2-lysophosphatidylcholine | cytoplasm | - | G_303064 | -
Acyl-CoA: diacylglycerol acyltransferase (20:5(5Z,8Z,11Z,14Z,17Z)/20:5(5Z,8Z,11Z,14Z,17Z)/20:4(5Z,8Z,11Z,14Z)) | 1,2-Diacyl-sn-glycerol(20:5(5Z,8Z,11Z,14Z,17Z)/20:5(5Z,8Z,11Z,14Z,17Z)) + (5Z,8Z,11Z,14Z)-eicosatetraenoyl-CoA -> Triacylglycerol (20:5(5Z,8Z,11Z,14Z,17Z)/20:5(5Z,8Z,11Z,14Z,17Z)/20:4(5Z,8Z,11Z,14Z)) + CoA | cytoplasm | - | ((G_311361 or G_301003) or G_309221) or G_310980 | -
Phospholipid: diacylglycerol acyltransferase (16:1(9Z)/20:5(5Z,8Z,11Z,14Z,17Z)/16:0) | 1,2-Diacyl-sn-glycerol(16:1(9Z)/20:5(5Z,8Z,11Z,14Z,17Z)) + Phosphatidylcholine(16:1(9Z)/16:0) -> Triacylglycerol (16:1(9Z)/20:5(5Z,8Z,11Z,14Z,17Z)/16:0) + 1-16:1(9Z)-2-lysophosphatidylcholine | cytoplasm | - | G_303064 | -
Phospholipid: diacylglycerol acyltransferase (16:1(9Z)/16:0/16:0) | Phosphatidylcholine(20:5(5Z,8Z,11Z,14Z,17Z)/16:0) + 1,2-Diacyl-sn-glycerol(16:1(9Z)/16:0) -> Triacylglycerol (16:1(9Z)/16:0/16:0) + 1-20:5(5Z,8Z,11Z,14Z,17Z)-2-lysophosphatidylcholine | cytoplasm | - | G_303064 | -
Acyl-CoA: diacylglycerol acyltransferase (20:5(5Z,8Z,11Z,14Z,17Z)/20:5(5Z,8Z,11Z,14Z,17Z)/20:5(5Z,8Z,11Z,14Z,17Z)) | 1,2-Diacyl-sn-glycerol(20:5(5Z,8Z,11Z,14Z,17Z)/20:5(5Z,8Z,11Z,14Z,17Z)) + (5Z,8Z,11Z,14Z,17Z)-eicosapentaenoyl-CoA -> Triacylglycerol (20:5(5Z,8Z,11Z,14Z,17Z)/20:5(5Z,8Z,11Z,14Z,17Z)/20:5(5Z,8Z,11Z,14Z,17Z)) + CoA | cytoplasm | - | ((G_311361 or G_301003) or G_309221) or G_310980 | -
Phospholipid: diacylglycerol acyltransferase (18:1(9Z)/20:5(5Z,8Z,11Z,14Z,17Z)/20:5(5Z,8Z,11Z,14Z,17Z)) | 1,2-Diacyl-sn-glycerol(18:1(9Z)/20:5(5Z,8Z,11Z,14Z,17Z)) + Phosphatidylcholine(16:1(9Z)/20:5(5Z,8Z,11Z,14Z,17Z)) -> Triacylglycerol (18:1(9Z)/20:5(5Z,8Z,11Z,14Z,17Z)/20:5(5Z,8Z,11Z,14Z,17Z)) + 1-16:1(9Z)-2-lysophosphatidylcholine | cytoplasm | - | G_303064 | -
Phospholipid: diacylglycerol acyltransferase (16:1(9Z)/16:0/20:5(5Z,8Z,11Z,14Z,17Z)) | 1,2-Diacyl-sn-glycerol(16:1(9Z)/16:0) + Phosphatidylcholine(16:1(9Z)/20:5(5Z,8Z,11Z,14Z,17Z)) -> Triacylglycerol (16:1(9Z)/16:0/20:5(5Z,8Z,11Z,14Z,17Z)) + 1-16:1(9Z)-2-lysophosphatidylcholine | cytoplasm | - | G_303064 | -
Acyl-ACP: diacylglycerol acyltransferase (16:1(9Z)/16:1(9Z)/16:1(9Z)) | 1,2-Diacyl-sn-glycerol(16:1(9Z)/16:1(9Z)) + (9Z)-hexadecenoyl-[acyl-carrier protein] -> Triacylglycerol (16:1(9Z)/16:1(9Z)/16:1(9Z)) + Acyl-carrier protein | chloroplast | - | G_305413 | -
Phospholipid: diacylglycerol acyltransferase (18:1(9Z)/16:1(9Z)/16:1(9Z)) | 1,2-Diacyl-sn-glycerol(18:1(9Z)/16:1(9Z)) + Phosphatidylcholine(20:5(5Z,8Z,11Z,14Z,17Z)/16:1(9Z)) -> 1-20:5(5Z,8Z,11Z,14Z,17Z)-2-lysophosphatidylcholine + Triacylglycerol (18:1(9Z)/16:1(9Z)/16:1(9Z)) | cytoplasm | - | G_303064 | -
Acyl-CoA: diacylglycerol acyltransferase (16:1(9Z)/20:5(5Z,8Z,11Z,14Z,17Z)/18:1(9Z)) | 1,2-Diacyl-sn-glycerol(16:1(9Z)/20:5(5Z,8Z,11Z,14Z,17Z)) + (9Z)-octadecenoyl-CoA -> Triacylglycerol (16:1(9Z)/20:5(5Z,8Z,11Z,14Z,17Z)/18:1(9Z)) + CoA | cytoplasm | - | ((G_311361 or G_301003) or G_309221) or G_310980 | -
Acyl-CoA: diacylglycerol acyltransferase (16:1(9Z)/20:5(5Z,8Z,11Z,14Z,17Z)/22:6(4Z,7Z,10Z,13Z,16Z,19Z)) | 1,2-Diacyl-sn-glycerol(16:1(9Z)/20:5(5Z,8Z,11Z,14Z,17Z)) + (4Z,7Z,10Z,13Z,16Z,19Z)-docosahexaenoyl-CoA -> Triacylglycerol (16:1(9Z)/20:5(5Z,8Z,11Z,14Z,17Z)/22:6(4Z,7Z,10Z,13Z,16Z,19Z)) + CoA | cytoplasm | - | ((G_311361 or G_301003) or G_309221) or G_310980 | -
Acyl-COA: diacylglycerol acyltransferase (22:6(4Z,7Z,10Z,13Z,16Z,19Z)/20:5(5Z,8Z,11Z,14Z,17Z)/16:4(6Z,9Z,12Z,15Z)) | 1,2-Diacyl-sn-glycerol(22:6(4Z,7Z,10Z,13Z,16Z,19Z)/20:5(5Z,8Z,11Z,14Z,17Z)) + (6Z,9Z,12Z,15Z)-hexadecatetraenoyl-CoA (C16:4) -> CoA + Triacylglycerol (22:6(4Z,7Z,10Z,13Z,16Z,19Z)/20:5(5Z,8Z,11Z,14Z,17Z)/16:4(6Z,9Z,12Z,15Z)) | cytoplasm | - | G_311361 | -
Phospholipid: diacylglycerol acyltransferase (20:5(5Z,8Z,11Z,14Z,17Z)/20:5(5Z,8Z,11Z,14Z,17Z)/18:3(6Z,9Z,12Z)) | 1,2-Diacyl-sn-glycerol(20:5(5Z,8Z,11Z,14Z,17Z)/20:5(5Z,8Z,11Z,14Z,17Z)) + Phosphatidylcholine(16:1(9Z)/18:3(6Z,9Z,12Z)) -> Triacylglycerol (20:5(5Z,8Z,11Z,14Z,17Z)/20:5(5Z,8Z,11Z,14Z,17Z)/18:3(6Z,9Z,12Z)) + 1-16:1(9Z)-2-lysophosphatidylcholine | cytoplasm | - | G_303064 | -
Phospholipid: diacylglycerol acyltransferase (20:5(5Z,8Z,11Z,14Z,17Z)/20:5(5Z,8Z,11Z,14Z,17Z)/18:3(6Z,9Z,12Z)) | 1,2-Diacyl-sn-glycerol(20:5(5Z,8Z,11Z,14Z,17Z)/20:5(5Z,8Z,11Z,14Z,17Z)) + Phosphatidylcholine(20:5(5Z,8Z,11Z,14Z,17Z)/18:3(6Z,9Z,12Z)) -> Triacylglycerol (20:5(5Z,8Z,11Z,14Z,17Z)/20:5(5Z,8Z,11Z,14Z,17Z)/18:3(6Z,9Z,12Z)) + 1-20:5(5Z,8Z,11Z,14Z,17Z)-2-lysophosphatidylcholine | cytoplasm | - | G_303064 | -